Aminosugar and nucleotide sugar metabolism in Acetobacter fabarum
Subsystem of Ankrah2021 - Genome scale metabolic model of Drosophila gut microbe Acetobacter fabarum (BioModels MODEL2002040002), a genome-scale metabolic model of Acetobacter fabarum. It holds 4 reactions and 4 genes.

- N-Acetyl-D-glucosamine 6-phosphate + H2O <-> Acetate + D-Glucosamine 6-phosphate in the cytoplasm. N-acetylglucosamine-6-phosphate deacetylase (EC 3.5.1.25), encoded by HK20_07105.
- dTTP + D-Glucose 1-phosphate + H+ <-> dTDPglucose + Diphosphate in the cytoplasm. Glucose-1-phosphate thymidylyltransferase (EC 2.7.7.24), encoded by HK20_01025.
- dTDPglucose -> dTDP-4-dehydro-6-deoxy-D-glucose + H2O in the cytoplasm. DTDPglucose 4,6-dehydratase (EC 4.2.1.46), encoded by HK20_07775 or HK20_11075.
- dTDP-4-dehydro-6-deoxy-D-glucose <-> dTDP-4-dehydro-6-deoxy-L-mannose in the cytoplasm. DTDP-4-dehydrorhamnose 3,5-epimerase (EC 5.1.3.13), no gene assigned.

Genes: HK20_07105, HK20_07775, HK20_11075, HK20_01025